Organism: Pasteurella multocida (strain Pm70)

Sub-pathway: glycolate from 2-phosphoglycolate
Step 1 of 1: Phosphoglycolate phosphatase, gene gph (PM1620), UniProt Q9CKJ5, EC 3.1.3.18
  2-phosphoglycolate + H2O = glycolate + phosphate [RHEA:14369]
  Cofactors: Mg(2+)
  Function: Specifically catalyzes the dephosphorylation of 2-phosphoglycolate. Is involved in the dissimilation of the intracellular 2-phosphoglycolate formed during the DNA repair of 3'-phosphoglycolate ends, a major class of DNA lesions induced by oxidative stress.
  Evidence for the pathway: by sequence model

Pathway: glycolate biosynthesis (organic acid metabolism) in Pasteurella multocida (strain Pm70).
